Reaction: nitrite:quinone oxidoreductase
KEGG reaction R09497

## Equation
Nitrate + Hydroquinone <=> Nitrite + Quinone + H2O

## Compounds
- H2O (C00001, H2O)
- Nitrite (C00088, HNO2)
- Nitrate (C00244, HNO3)
- Quinone (C15602)
- Hydroquinone (C15603)

## Substrate-product pairs
- Nitrite / Nitrate (RC02812)

## Pathways
- Nitrogen metabolism (map00910)
- Metabolic pathways (map01100)
- Microbial metabolism in diverse environments (map01120)
- Nitrogen cycle (map01310)

## Modules
- Dissimilatory nitrate reduction, nitrate => ammonia (M00530)

## Enzymes
- and (EC 1.7.5.1)

## Orthologs
- nitrate reductase / nitrite oxidoreductase, alpha subunit (narG, narZ, K00370): E. coli narG, narZ
- nitrate reductase / nitrite oxidoreductase, beta subunit (narH, narY, K00371): E. coli narH, narY
- nitrate reductase gamma subunit (narI, narV, K00374): E. coli narI, narV

## Cross-references
- RHEA: 56147
